MNXR186954: reaction in the MetaNetX namespace

Reaction: 5Prime-OH-Terminated-RNAs (MNXM729272) + an [RNA]-3'-cytidine-2',3'-cyclophosphate (MNXM744026) = RNA-Containing-Cytidine (MNXM744162)
Not balanced or not checked.
Compounds:
- 5Prime-OH-Terminated-RNAs (MNXM729272; seedM:cpd22175), C5H8O7P*2, charge -1, SMILES [*]OP(=O)([O-])O[C@H]1[C@@H](O)[C@H]([*])O[C@@H]1CO
- an [RNA]-3'-cytidine-2',3'-cyclophosphate (MNXM744026; metacycM:RNA-3-Cytidine-23-Cyclophosphate), C9H10N3O10P2*, charge -2, SMILES [*]OP(=O)([O-])OC[C@H]1O[C@@H](N2C=CC(N)=NC2=O)[C@@H]2OP(=O)([O-])O[C@@H]21
- RNA-Containing-Cytidine (MNXM744162; seedM:cpd36062), C14H18N3O17P3*3, charge -3, SMILES [*]OP(=O)([O-])OC[C@H]1O[C@@H](N2C=CC(N)=NC2=O)[C@H](O)[C@@H]1OP(=O)([O-])OC[C@H]1O[C@@H]([*])[C@H](O)[C@@H]1OP(=O)([O-])O[*]

The same reaction in each source database:
- ModelSEED rxn46586: RNA-Containing-Cytidine = 5Prime-OH-Terminated-RNAs + RNA-3-Cytidine-23-Cyclophosphate
